# probable transmembrane sensor (PA1364)

Organism: Pseudomonas aeruginosa PAO1
Location: Cytoplasmic Membrane
Specific function: sigma factor antagonist activity